Organism: Dictyoglomus thermophilum (strain ATCC 35947 / DSM 3960 / H-6-12)

Sub-pathway: acetyl-CoA from acetate
Step 1 of 2: Acetate kinase, gene ackA (DICTH_0789), UniProt B5YDP7, EC 2.7.2.1
  acetate + ATP = acetyl phosphate + ADP [RHEA:11352]
  Cofactors: Mg(2+), Mn(2+)
  Location: Cytoplasm
  Evidence for the pathway: by sequence model

Pathway: acetyl-CoA biosynthesis (metabolic intermediate biosynthesis) in Dictyoglomus thermophilum (strain ATCC 35947 / DSM 3960 / H-6-12).
